O-GlcNAcylation and PI3K/AKT/mTOR signaling pathway cross-dysregulation in human chronic diseases
Cross-Dysregulation of O-GlcNAcylation and PI3K/AKT/mTOR Axis in Human Chronic Diseases. Ninon Very, et al. Front Endocrinol (Lausanne). 2018;9:602. PMC6189293, Figure 2

O-GlcNAcylation and PI3K/AKT/mTOR signaling pathway cross-dysregulation in human chronic diseases. O-GlcNAcylation dysregulation (represented by red arrows) modulates the PI3K/AKT/mTOR signaling pathway and promotes development of human chronic diseases such as cancer, T2D and cardiovascular and neurodegenerative diseases. In cancer, increased O-GlcNAcylation stimulates the PI3K/AKT/mTOR signaling pathway by up-regulating expression and activity of IRS-1, PI3K, and AKT and by inhibiting AMPK. mTOR enhances glucose absorption and glycolysis through stimulation of expression of the transcription factor HIF-1α and its target genes such as GLUTs, HK, PFK, and LDHA. AKT enhances cancer cell proliferation through increased cyclin D1 expression possibly through GSK3β inhibition. Moreover, AKT has anti-apoptotic and pro-invasion activities and these effects may result in the regulation of several targets including BAD, MMP-2, and MMP-9. In T2D, increased O-GlcNAcylation associated with hyperglycemia promotes insulin resistance in skeletal muscle, liver and adipose tissue by inhibition of IRS-1/PI3K interaction and down-regulation of IRS-1 and AKT activity. AKT inhibition induces reduced glucose absorption through down-regulation of GLUT4 translocation to the plasma membrane which might be mediated by AS160. Moreover, repression of AKT inhibits glycogenesis and stimulates gluconeogenesis through regulation of GSK3β, FoxO1, and respective targets (GS, G6Pase, and PEPCK). Additionally, O-GlcNAc-mediated AKT inhibition induces pancreatic β cell apoptosis. In hyperglycemic or diabetic cardiovascular tissues, O-GlcNAcylation reduces vasodilatation vessels and angiogenesis via inhibition of AKT, and probably eNOS and VEGF. Enhanced O-GlcNAcylation in these tissues could also promote calcification and therefore vessel obstruction through Runx2 overexpression possibly mediated by AKT regulation of SMURF2 and/or FoxO. Finally, increased O-GlcNAcylation stimulates Tau and α-synuclein aggregations involved in AD and Parkinson's disease respectively. These processes are mediated by AKT inhibition and Tau kinase GSK3β activation in AD, and by mTOR activation and reduced autophagy in Parkinson's disease, which could result from ULK1 inhibition. Furthermore, O-GlcNAc-mediated AKT repression promotes neural cell apoptosis in part, by up-regulation of BAD.

Candidate Homo sapiens genes, from OCR of the figure and alias matching: MTOR, LDHA, GSK3B, IRS1, FOXO1, BAD, MMP9, MMP2, SMURF2, RUNX2
